Caption: Proposed pathway for the degradation of SMX by S. mizutaii LLE5.
Paper: Biodegradation and metabolic pathway of sulfamethoxazole by Sphingobacterium mizutaii. Jinlong Song, et al. Sci Rep. 2021;11:23130. PMC8632973, F8
Pathway figure: Biodegradation and metabolic pathway of sulfamethoxazole by Sphingobacterium mizutaii
